A compound

## Properties
* Formula: C82H56O52
* Exact mass: 1872.1738
* Mol weight: 1873.28

## Classification
* Phytochemical compounds > Others > Tannins and galloyl derivatives > Ellagitannins

The compound described above: Gemin A
KEGG compound C10229

## Cross-references
* CAS: 82220-61-9
* PubChem: 12415
* KNApSAcK: C00002925
* NIKKAJI: J492.804K
